# clavulanate:NADP+ oxidoreductase
KEGG reaction R05471

[Equation]
Clavulanate-9-aldehyde + NADPH + H+ <=> Clavulanic acid + NADP+

[Compounds]
* NADPH (C00005, C21H30N7O17P3)
* NADP+ (C00006, C21H29N7O17P3)
* H+ (C00080, H)
* Clavulanate-9-aldehyde (C06661, C8H7NO5)
* Clavulanic acid (C06662, C8H9NO5)

[Substrate-product pairs]
* NADPH / NADP+ (RC00001)
* Clavulanate-9-aldehyde / Clavulanic acid (RC00649)

[Pathways]
* Clavulanic acid biosynthesis (map00331)
* Metabolic pathways (map01100)
* Biosynthesis of secondary metabolites (map01110)

[Orthologs]
* clavulanate-9-aldehyde reducatase (car, K12677)

[Comment]
* car, clavulanate-9-aldehyde reductase
* cad, clavulanic acid dehydrogenase

[Cross-references]
* RHEA: 42071

[References]
* McGowan SJ et al. Bacterial production of carbapenems and clavams: evolution of beta-lactam antibiotic pathways. Trends Microbiol 6:203-8 (1998) PMID:9614345
